Xanthan (cpd28348) in ModelSEED biochemistry

formula C70H100O57R2, charge -4; SMILES *[C@H]1[C@H](O[C@H]2O[C@H](COC(C)=O)[C@@H](O)[C@H](O)[C@@H]2O[C@@H]2O[C@H](C(=O)[O-])[C@@H](O[C@@H]3O[C@@H]4COC(C)(C(=O)[O-])O[C@H]4[C@H](O)[C@@H]3O)[C@H](O)[C@H]2O)[C@@H](O)[C@H](O[C@H]2[C@H](O)[C@@H](O)[C@@H](O[C@H]3[C@H](O[C@H]4O[C@H](COC(C)=O)[C@@H](O)[C@H](O)[C@@H]4O[C@@H]4O[C@H](C(=O)[O-])[C@@H](O[C@@H]5O[C@@H]6COC(C)(C(=O)[O-])O[C@H]6[C@H](O)[C@@H]5O)[C@H](O)[C@H]4O)[C@@H](O)[C@H](O[C@H]4[C@H](O)[C@@H](O)[C@@H](*)O[C@@H]4CO)O[C@@H]3CO)O[C@@H]2CO)O[C@@H]1CO

Synonyms: xanthan gum

MetaCyc Xanthan

Formed in:
- 4,6-CH3(COO-)C-D-Man-beta-(1->4)-GlcA-beta-(1->2)-6-O-acetyl-D-Man-alpha-(1->3)-D-Glc-beta-(1->4)-D-Glc-alpha-1-diphospho-ditrans,octacis-undecaprenol <=> Bactoprenyl diphosphate + Xanthan (rxn22148)
- N-acetyl-D-Man-beta-(1,4)- GlcA-beta-(1,2)-N-acetyl-D-Man-alpha-(1,3)-D-Glc-beta-(1,4)-Glc-alpha-1-diphosphoundecaprenol <=> Bactoprenyl diphosphate + Xanthan (rxn22153)
Consumed in:
- Xanthan <=> CPD-12982 + beta-D-Man-4,6-pyruvate (rxn18940, EC 4.2.2.12)
- Xanthan <=> beta-D-Man-4,6-pyruvate + CPD-12985 (rxn45463, EC 4.2.2.12)